MNXR200991: reaction in the MetaNetX namespace

Reaction: S-adenosyl-L-homocysteine (MNXM1102167) + N(6)-methyl-L-lysyl(8)-[histone H2AZ] (MNXM1563243) = S-adenosyl-L-methionine (MNXM1363767) + L-lysyl(8)-[histone H2AZ] (MNXM1563244)
Not balanced or not checked.

The same reaction in each source database:
- Rhea 67808: L-lysyl(8)-[histone H2AZ] + S-adenosyl-L-methionine = N(6)-methyl-L-lysyl(8)-[histone H2AZ] + S-adenosyl-L-homocysteine + H(+)
